Transforming growth factor B1 (TGFB1) signalling via the SMAD-dependent pathway
The molecular biology of pelvi-ureteric junction obstruction. Laura Jackson, et al. Pediatr Nephrol. 2018;33(4):553-571. PMC5859056, F7

Transforming growth factor β1 (TGF-β1) signalling via the SMAD-dependent pathway. Unilateral ureteric obstruction induces increased TGF-β1 and TGF-β receptor II (TGFβRII) expression, upregulating SMAD 2 and 3 and downregulating SMAD 7 (inhibitory for SMAD 2 and 3). β1-integrin is upregulated by both SMAD signalling and mechanical stretch and contributes to a positive feedback loop regulating TGF-β1 expression via the c-SRC and STAT-3 pathways. EMT Epithelial mesenchymal transformation

Text mining of the figure suggests these Mus musculus genes: Src, Stat3, Tgfbr2, Smad7
